CINP
Organism: Homo sapiens
Identifier: Q9BW66
Protein name: Cyclin-dependent kinase 2-interacting protein

Regulation collected from pathway and interaction resources:
1. Binding partners, no direction known: AIRIM [HINT, HuRI, IntAct; PMID 33961781, 25416956, 32296183, 38554706]; ATRIP [DIP, HINT, IntAct, Lit-BM-17; PMID 19889979, 25416956]; ATR+ATRIP [SPIKE; PMID 19889979]; BLZF1 [HuRI, IntAct; PMID 25416956, 31515488, 32296183]; CLUAP1 [HPRD, HuRI, IntAct; PMID 16189514, 31515488, 32296183]

Intercellular roles and location: intracellular